Tissue-specific transcriptome analyses reveal candidate genes for stilbene, flavonoid and anthraquinone biosynthesis in the medicinal plant Polygonum cuspidatum
Tissue-specific transcriptome analyses reveal candidate genes for stilbene, flavonoid and anthraquinone biosynthesis in the medicinal plant Polygonum cuspidatum. Xiaowei Wang, et al. BMC Genomics. 2021;22:353. PMC8127498, F8

Plausible biosynthetic pathway and expression of unigenes involved in the biosynthesis of anthraquinones in Polygonum cuspidatum. The expression levels of unigenes encoding the enzymes of each step are shown. MenF, isochorismate synthase; MenD, 2-succinyl-5-enolpyruvyl-6-hydroxy-3-cyclohexene-1-carboxylate synthase; MenH, 2-succinyl-6-hydroxy-2,4-cyclohexadiene-1-carboxylate synthase; MenC, O-succinylbenzoate synthase; MenE, O-succinylbenzoic acid-CoA ligase; MenB, naphthoate synthase; DXS: 1-deoxy-D-xylulose-5-phosphate synthase; DXR: 1-deoxy-D-xylulose-5-phosphate reductoisomerase; ISPD, 2-C-methyl-D-erythritol 4-phosphate cytidylyltransferase; ISPE, 4-diphosphocytidyl-2-C-methyl-D-erythritol kinase; ISPF, 2-C-methyl-D-erythritol 2,4-cyclodiphosphate synthase; HDS, (E)-4-hydroxy-3-methylbut-2-enyl diphosphate synthase; HDR, 4-hydroxy-3-methylbut-2-enyl diphosphate reductase. AACT, acetyl-CoA C-acetyltransferase; HMGS, hydroxymethylglutaryl-CoA synthase; HMGR, hydroxymethylglutaryl-CoA reductase; MVK, mevalonate kinase; PMVK, phosphomevalonate kinase; MVD, diphosphomevalonate decarboxylase; IDI, isopentenyl-diphosphate delta-isomerase. The anthraquinone metabolism pathway was drawn using ChemDraw software according to map 00900 and map 00130 in KEGG pathway database; the copyright permission of use and modification of the above pathways has been granted

Automatic matches of the figure's words to Homo sapiens gene names (unchecked): MVK, PMVK, MVD
